Urea degradation in Helicobacter heilmannii

Class: Nitrogen metabolism

Sub-pathway: CO(2) and NH(3) from urea (urease route)
Step 1 of 1: Urease subunit alpha, gene ureA, UniProt P42822, EC 3.5.1.5
  urea + 2 H2O + H(+) = hydrogencarbonate + 2 NH4(+) [RHEA:20557]
  Location: Cytoplasm
  Evidence for the pathway: by sequence model
Step 1 of 1: Urease subunit beta, gene ureB, UniProt P42823, EC 3.5.1.5
  urea + 2 H2O + H(+) = hydrogencarbonate + 2 NH4(+) [RHEA:20557]
  Cofactors: Ni cation
  Location: Cytoplasm
  Evidence for the pathway: by sequence model
